MNXR193542: reaction in the MetaNetX namespace

Reaction: GDP + alpha-D-Man-(1->3)-alpha-L-Fuc-(1->3)-alpha-D-GalNAc-PP-Und + H(+) = GDP-alpha-D-mannose + alpha-L-Fuc-(1->3)-alpha-D-GalNAc-PP-Und
Mass and charge balanced.
EC numbers: 2.4.1

The same reaction in each source database:
- MetaCyc RXN-21933: GDP-alpha-D-mannose + alpha-L-Fuc-(1->3)-alpha-D-GalNAc-PP-Und => GDP + alpha-D-Man-(1->3)-alpha-L-Fuc-(1->3)-alpha-D-GalNAc-PP-Und + H+
